MRPL24 (SGD:S000004806)
Organism: Saccharomyces cerevisiae S288C
Type: Gene Ontology causal activity model

Annotated activities:
- MRPL24 acts in mitochondrial translation [PMID 9151978]
- MRPL24 has structural constituent of ribosome [PMID 9151978]
Other statements:
- MRPL24 (located in mitochondrion) [PMID 24769239]
- MRPL24 (part of mitochondrial large ribosomal subunit) [PMID 9151978]